Relations of Homo sapiens PRR14L in Comparative Toxicogenomics Database, through Pathway Commons
Pathway Commons computed the links between genes from records about chemicals. Many just mean that two genes share a chemical or a treatment in the cited papers.

PRR14L has its expression controlled by NOG [PMID 27188386].
PRR14L is affected by 17beta-estradiol [PMID 23019147]; FR900359 [PMID 37730182]; Lactic Acid [PMID 30851411]; N(alpha)-methyl-L-tryptophan [PMID 31054353]; aflatoxin B1 [PMID 27153756]; aristolochic acid A [PMID 33212167]; atrazine [PMID 22378314, 25929836]; caffeine [PMID 35688186]; cisplatin [PMID 27594783]; coumarin [PMID 35688186]; dicrotophos [PMID 28302478]; dorsomorphin [PMID 27188386]; doxorubicin [PMID 29803840]; formaldehyde [PMID 20655997]; geldanamycin [PMID 26705709]; methotrexate [PMID 24449571]; phenylmercury acetate [PMID 26272509, 27188386]; ribonucleotide; thimerosal [PMID 27188386]; trichostatin A [PMID 26272509, 27188386]; valproic acid [PMID 24935251, 26272509, 27188386]; vorinostat [PMID 27188386].